Reaction: an (R)-2-haloacid (MNXM5914) + H2O (WATER) = Halide (MNXM727917) + a (2S)-2-hydroxycarboxylate (MNXM732790)
Not balanced or not checked.

The same reaction in each source database:
- KEGG: (R)-2-Haloacid + H2O <=> (S)-2-Hydroxyacid + Halide

Names: (R)-2-haloacid halidohydrolase; 2-haloacid dehalogenase (configuration-inverting); (R)-2-haloacid dehalogenase
EC numbers: 3.8.1.10 (2-haloacid dehalogenase (configuration-inverting)); 3.8.1.9 ((R)-2-haloacid dehalogenase)
Source identifiers: KEGG R07308
MetaNetX MNXR151894
